mRNA processing
Organism: Mus musculus. WikiPathways WP310.
Classified as: spliceosome pathway

Adapted from Reactome, see: REACT 1675.1

This process describes the conversion of precursor messenger RNA into mature messenger RNA (mRNA). The pre-mRNA molecule undergoes three main modifications. These modifications are 5' capping, 3' polyadenylation, and RNA splicing, which occur in the cell nucleus before the RNA is translated.

5' Capping: Capping of the pre-mRNA involves the addition of 7-methylguanosine (m7G) to the 5' end. The cap protects the 5' end of the primary RNA transcript from attack by ribonucleases that have specificity to the 3'5' phosphodiester bonds.

3' Processing: The pre-mRNA processing at the 3' end of the RNA molecule involves cleavage of its 3' end and then the addition of about 200 adenine residues to form a poly(A) tail. As the poly(A) tails is synthesised, it binds multiple copies of poly(A) binding protein, which protects the 3'end from ribonuclease digestion.

Splicing: RNA splicing is the process by which introns, regions of RNA that do not code for protein, are removed from the pre-mRNA and the remaining exons connected to re-form a single continuous molecule.

Description adapted from Wikipedia: http://en.wikipedia.org/wiki/Post-transcriptional_modification

Steps of the pathway (the order is not curated; it follows the arrows of the diagram):
1. GMP leads to Rngtt (capping enzyme)
2. SR-proteins leads to SR-proteins
3. Kinases Phosphorylating RS domains? leads to SR-kinases

Also drawn, without a connecting line: Polr2a; Cpsf5 (Nudt21); Cpsf1; Cstf1; Rnmt; Pabpn1; Cpsf2; Cstf2t; Supt5h; Cpsf3; Cstf2; Rngtt; AI462438 (Clp1); Rnu1a1; Rnu1a2; U2af1; Papola; Dhx9; Cpsf4; Cstf3; Ncbp1; Snrp70 (Snrnp70); Rnu1b1; U2af2; Ncbp2; Snrpa; Rnu1b2; Sfrs1 (Srsf1); Sfrs6 (Srsf6); Fus; Rbm5; Mettl3; Snrpb; Snrpe; Sfrs2 (Srsf2); Sfrs7 (Srsf7); Nsep1 (Ybx1); Cd2bp2; Snrpd1; Snrpf; Sfrs3 (Srsf3); Sfrs9 (Srsf9); Sf4 (Sugp1); Smc1l1 (Smc1a); Snrpd2; Snrpg; Sfrs5 (Srsf5); Snrpd3; Hnrpa1 (Hnrnpa1); Hnrph1 (Hnrnph1); Hnrpa3 (Hnrnpa3); Hnrph2 (Hnrnph2); Hnrpa2b1 (Hnrnpa2b1); Hnrpk (Hnrnpk); Hnrpab (Hnrnpab); Hnrpl (Hnrnpl); Rnu2 (Rnu2-10); Hnrpc (Hnrnpc); Hnrpm (Hnrnpm); Sfrs4 (Srsf4); Cdc40; Snrpa1; Sf3b1; Hnrpd (Hnrnpd); Hnrpr (Hnrnpr); Dnajc8; Snrpb2; Sf3b2; Rbmxrt (Rbmxl1); Hnrpu (Hnrnpu); Sf3a1; Dhx38; Prpf8; Sf3b3; Sf3a2; PRP17_MOUSE (Cdc40); Sf3b4; Phf5a; Sf3a3; Ptbp1; Sf3b5; Clk1; Ddx1; Dicer1; Clk2; Ddx20; Clk3; Dhx8; Prpf18; Clk4; Dhx15; Rnu6; U5 snRNA; MGI:1336880 (Eftud2); Lsm11; U4 snRNA; Prpf4b; Dhx16; Nhp2l1 (Snu13); Txnl4 (Txnl4a); Lsm2; 2610317D23Rik (Prpf40b); Srpk1; Prpf4; 0610009C03Rik (Snrnp40); D11Ertd730e (Slu7); Srpk2; Brunol4 (Celf4); 2610031L17Rik (Prpf6); LSMD1_MOUSE (Naa38); Pskh1; Cugbp2 (Celf2); Cugbp1 (Celf1); Ptbp2; Rnpc2 (Rbm39); Ppm1g; Nono; Xrn2; Hrmt1l2 (Prmt1); Spop; Sfrs8 (Sfswap); Hrmt1l1 (Prmt2); Prpf3; Sfrs10 (Tra2b); Pcbp2; Fnbp3 (Prpf40a); Sfrs12 (Srek1); Rbm17; Sfrs14 (Sugp2); Lsm7; Sfrs16 (Clasrp); Snrpn; Sfrs11 (Srsf11); Tmed10; Rnps1; Sfpq; Fusip1 (Srsf10); Smn1; Srrm1; Nxf1; 1500011J06Rik (Rsrc2); MGI:2661424 (Srsf12); Srp54 (Srp54a); SRrp40; Cyp4f18; Matr3-ps1; Rbms2; U2af1-rs2 (Zrsr2); Adar; Ilf3; Rpl22; 0610009D07Rik (Sf3b6); 2410104I19Rik (Puf60); 3830425H19Rik; A130095G20Rik; AW049977; Rpl26; Cpeb1; Matr3-ps2; Rbmx; V1rc17 (Vmn1r26); Rpl38; Adarb2; Lgtn (Eif2d); Trim21; 0610009J05Rik; 2410112D09Rik; 4632417O19Rik; AA407033; AW107884; Rpl32; Cpeb3; Mki67ip (Nifk); Wdr9 (Brwd1); 1110017C15Rik (Nip7); Adat1; Lsm4; Tsn; 0610033I05Rik (Rbm43); 2600011C06Rik (Rbm25); Hnrpf (Hnrnpf); AA522010; AW260507; Rpl37; Cpeb4; Spen; Rbmy1a1; Wbscr1 (Eif4h); 1110033J19Rik (Rps4l); Akap1; Mbnl1; Wbp4; 0710005M24Rik (Ralyl); Rbm13 (Mak16); 4921506I22Rik (Rbm4b); AA589495; AW553050; Rpl39; Cova1 (Enox2); Msi1h; Rbpms; 1190002L16Rik (Imp3); Auh; Mrps28; Zbp1; Ilkap; 2600016C11Rik; Nol8; AI043106 (Tmem106a); BB131279 (Rbm41); Rpl7; D1Pas1; Msi2h; Rdbp (Nelfe); 1190005F20Rik (Trmt1l); Bard1; Mrpl11; Zfp346; Rnpepl1; 2600016F06Rik; 4922503N01Rik (Ttc39a); AI194270; BC013481 (Rbm47); Rpl8; Dazap1; Myef2; Thoc4 (Alyref); Eif4e3; Bat1a (Ddx39b); Mrpl23; Zfp385 (Zfp385a); 1110034O07Rik (Zfp740); Htatsf1; 4930422M05Rik; Safb2; Dnd1; Rpl9; Dazl; Syncrip; Refbp2 (Alyref2); Eif4g3; Bicc1; Npm1; 1110037F02Rik (Virma); 2610015J01Rik; Lrrn6a (Lingo1); AI255183; B230118G17Rik (Fdx2); Rps11; MGI:2387367 (Rbm45); Nsap1l-pending; Rod1 (Ptbp3); Lsm8; Brca1; Nufip1; Rbm19; 4930506D01Rik; AI255207; B230333C21Rik (Akap17b); Rps13;
D15Ertd119e; Zfml (Zfp638); Rnpc1 (Rbm38); 2010003O18Rik (Gatc); Ciz1; Nxf7; 1200009B18Rik (Ergic2); 2610020N02Rik (Ltv1); 4930554P13Rik; AI255212; B930007L02Rik (Dcaf1); Rps14; D5Ertd700e; Ncl (Nucleolin); Rnpep; Rpl11; D1Pas1-rs1; Oas1a; 1300006N24Rik (Raver1); 2610023M21Rik; 4930562C03Rik (Alkbh8); AI255215; C230097K14Rik; Rps20; D8Ertd233e (Rbm34); Pspc1; Rnu12; Exosc8; Imp4; Oas1b; Rbm7; 2610024A01Rik (Tmem163); 4930565A21Rik (Celf5); AI255219; Rbed1 (Elmod3); Rps23; Elavl1; Ppil4; Rnu108 (Snora62); 2400002F11Rik (Mcts2); D3Jfr1 (Csde1); Oas1g; 1500012C14Rik; 2610101N10Rik (U2surp); Boll; AI255230; C330027G06Rik (Larp7-ps); Rps24; Elavl2; Ppie; Rnu11; Rnaseh2a; Exosc5; Oas2; 1600023H17Rik; Bclaf1; 4932422E22Rik (Ankar); D9Mgi24 (Pemt); C430048L16Rik (Rbm12b2); Rps27; Elavl3; Ppargc1a; 2410003C20Rik (Zfp830); Ddx19a; Oas3; 1700003D06Rik; 2610102M01Rik; 4932422M17Rik; AI255750; C79783; Rps28; Elavl4; Ppargc1b; Exosc7; Ddx21; Oasl2; 1700009P03Rik (Rbm26); 2610209F03Rik; 4932702K14Rik (Pabpc6); AI255840; C80672; Rps29; Eral1; Pabpc1; Srp68; Ddx24; Papolb; 1700012H05Rik (Rbmxl2); Rbm31y; AI255847; C85084; Rps4x; Eif3s4 (Eif3g); Pabpc2; Rnu1b6; 2610027L16Rik (Nop9); Ddx25; Park7; 1700025B16Rik (Dnajc17); 5031411E02Rik; AI256346; Zfp622; Rps6; Eif3s9 (Eif3b); Pabpc4; Zmat2; Ddx39 (Ddx39a); Pcbp1; 1700047G05Rik; 2700028P07Rik; 5330419I02Rik; AI256354; D19Bwg1357e (Pum3); Rps7; Eif4g2; Pabpc5; Ssb; Rpp14; Ddx3x; Pcbp3; 1700095D18Rik; Rbm21 (Tut1); 5730453I16Rik (Cpsf7); AI314192; D230005D02Rik (Enox1); Exosc4; Ewsr1; Poldip3; Sbno1; Ttc14; Ddx4; Pcbp4; Rbm15b; 2700077B20Rik; Tdrd7; AI447568; D330023I21Rik (Rbm41); Sca1 (Atxn1); G3bp2-pending; Pcolce; Slc25a4; Secisbp2; Ddx41; Exosc9; 1810035L17Rik (Slirp); 2700088M22Rik (Zcrb1); 5730555F13Rik (Sltm); D830027H13Rik; Scye1 (Aimp1); MGI:1351465 (G3bp1); Ppp1r14b; Slc6a8; Lsm1; Ddx48 (Eif4a3); Polr2g; 1810036A22Rik; Hnrpll (Hnrnpll); 5730557B15Rik (Ankrd33b); AI462171 (Gm15122); G430095G15Rik; Slbp; Ggcx; Rbm3; Sart3; 2810028N01Rik (Dis3); Ddx5; Prkr (Eif2ak2); 1810036E18Rik; 2810036M01Rik; 5730557H03Rik; AI467299; Adam5; Snrp1c (Snrpc); Grsf1; Rbm4; Synj2; Ddx19b; Ddx56; 2810055E05Rik (Zcchc17); Rbm18; Rbmx2; 6330548G22Rik (Snrnp35); AI503051; Afg3l1; Son; Hdp; Rbm6; Taf15; Rps9; Ddx6; Pum1; 2010300K22Rik; 2810411C16Rik; Brunol6 (Celf6); AI504630; Acin1; Srp14; Hnrpdl (Hnrnpdl); Rbm8a; Tardbp; Rnmtl1 (Mrm3); Dkc1; Pum2; 2010319N22Rik; 2810441O16Rik (Rnpc3); Rbms3; AI642080 (Hnrnph1); MGI:1926224 (Rbfox1); Srp19; H2-Bf (Cfb); Rbm9 (Rbfox2); Tia1; 4930429A22Rik (Dis3l2); Eif4a2; Qk (Qki); 2210008M09Rik (Esrp1); 2810442I21Rik (Eldr); 6720478K01Rik; AI843301; Abcb4; Rad21; Srp9; Raly; Rbm10; Tiaf1; 4930517K11Rik (Rpl39l); Eif4e; Afg3l2; Rbm28; 8030431D03Rik; AI844780; Cnot4; Rae1; Ssa2 (Ro60); Htf9c (Trmt2a); Rbm11; Tial1; 4930534J06Rik; Eif4e2; 2310046H11Rik; 3000004N20Rik (Rbm12b1); Rbm22; AL022933; Rnasel; Igf2bp1; Rbm12; Traf6; Ppp1r8; Fbl; Rbpms2; Hnrpa0 (Hnrnpa0); 9130414A06Rik; D12Mgi43 (Ptbp1);
Cirbp; Stau1; Igf2bp3; Rbm14; Tlr5; Papolg; Fmr1; Rad52b (Rdm1); 3100004P22Rik (Rbm42); 9430070C08Rik; D12Mgi40 (Eif3b); Cdk9; Rpl12; Tarbp2; Uhmk1; Rbm16 (Scaf8); Tnrc4 (Celf3); 9630048M01Rik (Zmat4); Fxr1h; 2410013L13Rik; 3110061K15Rik; 9530027K23Rik (Esrp2); AU023006 (U2surp); Col4a3; Rpl19; Tenr (Adad1); Matr3; Rbms1; U2af1-rs1 (Zrsr2-ps1); Aco1; Fxr2h; Wdr55; 3200001K10Rik (Rbm33); Tnrc6c; AU045931; Csad

Gene products (542): Polr2a, Rbm19, Zfp638, Rbm42, D1Pas1, Zrsr2, AI503051, Rae1, Rbm41, Rnu1b6, Ro60, Sf3b3, Esrp1, Hnrnpa1, Cpeb4, Sf3b6, Xrn2, Trmt2a, Son, Zfp385a, Sugp2, Ddx4, Zmat2, Adar, Tra2b, Nip7, Rpp14, Rnasel, Txnl4a, Exosc4, Mcts2, Snrnp35, Tmem163, Adad1, Rnu1a2, Cpeb1, Rngtt, Secisbp2, Rnu2-10, Rpl26, G3bp1, Nudt21, AI256354, Rbm4, Afg3l2, Rnps1, 1700095D18Rik, Hnrnpr, Hnrnpdl, Imp3, Exosc9, Park7, Rbm17, Rbmxl2, Nono, Rpl38, AI255215, Ergic2, Rpl7, Eftud2, Rbm4b, Ankar, Snrpd1, Ddx19b, 4930554P13Rik, Snrpa, Pabpc5, Eif3g, Srsf11, AW553050, Snrpb, Ewsr1, Smn1, Rbm45, Zcchc17, Exosc7, Cstf3, Rps28, Cdc40, Oas1a, Sbno1, Rpl9, Papolg, Sugp1, Eif2ak2, Dcaf1, Rbfox1, Bclaf1, Ppie, Rnaseh2a, Rnu1b2, AI256346, Tiaf1, Rpl39, Rad21, Fxr2, C85084, Adarb2, Sfpq, Fus, Sfswap, Pskh1, Ppp1r8, Cd2bp2, Lingo1, Snrnp40, Rps23, Papola, Srsf9, Rbmy, Hnrnpa3, Ddx3x, Bard1, Prpf4, Zbp1, 4932422M17Rik, AW049977, Dazl, Pum1, AI255230, 1700003D06Rik, Prpf4b, Ciz1, Tmem106a, Celf2, Igf2bp1, Rnu12, Spen, Nop9, Rpl22, Nifk, Rnu1b1, Rbm38, Eif4a3, 3110061K15Rik, Rps4l, Matr3-ps1, Srp68, Ptbp2, Rbm11, Prpf6, Ddx39a, Gatc, Virma, Pabpc1, Ddx41, Elavl1, Snrpc, Cstf1, G3bp2-pending, Stau1, Snrnp70, 2610209F03Rik, Snrpb2, 4930534J06Rik, Matr3, 0610009J05Rik, Clk2, Celf1, Alyref2, Ptbp1, Zfp830, Dnajc8, Snu13, Zrsr2-ps1, Ddx1, Akap17b, Sart3, Col4a3, Cfb, Sf3b2, Rnu6, G430095G15Rik, Mrps28, Ncbp2, Eif4a2, Dhx9, Ddx24, Celf5, Prpf40a, Wdr55, Celf4, Ppargc1a, Htatsf1, Srek1, Pum3, Rpl39l, Snrpn, Taf15, Srsf1, 2010319N22Rik, Cdk9, Rbm12b2, Zcrb1, Bicc1, 2010300K22Rik, Rnu1a1, Ppp1r14b, Rps29, Srsf4, Dhx8, Rbm12, 2410112D09Rik, Dkc1, Pemt, Zmat4, Clp1, Fdx2, Ilf3, Hnrnpk, Tial1, Enox1, Ppil4, Esrp2, Zfp622, Prpf8, Ddx25, Oasl2, Eldr, 3830425H19Rik, Trmt1l, 8030431D03Rik, Phf5a, Csad, 4930506D01Rik, Pcbp1, Exosc8, Ankrd33b, Srpk2, Rpl8, Ltv1, Rbm10, Rps27, Nufip1, Imp4, Lsm4, Rbmxl1, Aco1, Eif4h, Hnrnpa2b1, Ptbp3, Larp7-ps, Cstf2t, Eif4e3, Raver1, Ppargc1b, Slc6a8, Hnrnph1, Tarbp2, Rbm47, Slu7, Dhx16, Rpl12, Tut1, Cirbp, Rdm1, C230097K14Rik, Pabpc4, Ttc39a, Elavl4, Brca1, Ttc14, Rpl11, AI255840, Csde1, AU045931, Trim21, Raly, Eif4g2, 5330419I02Rik, Srsf12, D15Ertd119e, Synj2, Hnrnpl, Msi2, AL022933, Zfp346, Nol8, Eif3b, Polr2g, Mak16, Ssb, Hnrnpa0, AI255219, Prmt1, Eif2d, Traf6, Rbm34, Eif4e2, Rpl32, D5Ertd700e, Enox2, Rps20, Sf3a1, Rbm33, Rbms3, AI255207, 2810036M01Rik, Eif4e, Rnpep, 2610015J01Rik, AI255183, Ddx39b, AA589495, Igf2bp3, Rnu11, Srrm1, Ddx20, Pcbp2, AI447568, Mbnl1, AI194270, Dis3, Snora62, Lsm2, Celf3, Acin1, Nxf1, 2600016C11Rik, AI504630, Oas3, Grsf1, Lsm7, Rps14, Rbm28, C80672, AI255750, C79783, U2af1, Clk3, 5031411E02Rik, Rbpms, Prpf3, Tardbp, Rps24, U2af2, Clk4, Dhx38, 1810036A22Rik, AI844780, Elavl3, U2surp, Srsf3, Rbm15b, Akap1, Cpsf7, Rbm6, Tert, Sf3a3, Alkbh8, Prpf40b, Hnrnpf, Dnd1, Rbm8a, Hnrnpu, Ggcx, Auh, Hnrnph2, Rbms2, Pabpc2, Sf3a2, Spop, Nxf7, Uhmk1, Cpsf3, Nsap1l-pending, Slc25a4, Srp9, Wbp4, Fxr1, Snrpd2, Oas1g, Ralyl, Tnrc6c, Rbm7,
Rbmx, Rbm39, Rbm22, Mrpl23, Rbm31y, Sf3b1, Dnajc17, Afg3l1, Cnot4, Puf60, Rbm43, Pcolce, A130095G20Rik, Cpsf2, Elavl2, Rps4x, Sf3b4, Safb2, Elmod3, Eif4g3, Rps9, Prpf18, Cpsf1, Aimp1, Srsf5, Rnaset2b, Ddx19a, Adam5, Mrpl11, Srpk1, AI467299, Snrpf, 1600023H17Rik, Pspc1, Sltm, Srp19, Rpl19, Rps13, Fmr1, Pcbp3, Naa38, AI314192, Poldip3, Mettl3, 2610023M21Rik, Rbm25, Exosc5, 4930422M05Rik, Lsm11, Ppm1g, Rbm12b1, 2700077B20Rik, Gm15122, Rbm26, Scaf8, Cyp4f18, Oas2, Mrm3, Tdrd7, Vmn1r26, D830027H13Rik, Rnmt, Rsrc2, Ddx6, Rbm3, Boll, Srp54a, Smc1a, Prmt2, Syncrip, 9130414A06Rik, D1Pas1-rs1, 2610102M01Rik, Rbm18, Pum2, Dazap1, 6720478K01Rik, Tia1, Qki, Dhx15, Snrpg, Lsm8, Lsm1, Rbpms2, Rnpepl1, AI255847, Slirp, Abcb4, Tmed10, Srp14, Rpl37, Ddx5, Hnrnpc, Dis3l2, Ddx21, Srsf10, 1810036E18Rik, Fbl, Srsf2, Pabpn1, 9430070C08Rik, Oas1b, Pabpc6, Hnrnpab, Clasrp, Pcbp4, AA522010, 2310046H11Rik, AI843301, Ddx56, Msi1, Cpeb3, Hdp, AW260507, Eral1, Hnrnpd, 5730557H03Rik, Adat1, 2810411C16Rik, 2410013L13Rik, Rbm14, Cstf2, Atxn1, Snrpe, 4632417O19Rik, Tsn, Alyref, Celf6, Snrpd3, Hnrnpm, Srsf6, 1700047G05Rik, Rps7, Matr3-ps2, Cpsf4, Zfp740, AW107884, 2600016F06Rik, Sf3b5, Ncbp1, Ybx1, Nucleolin, Nelfe, Srsf7, Rbms1, Rps11, Rps6, Npm1, Dicer1, Rbmx2, Tlr5, Snrpa1, Rnpc3, Supt5, Rbm5, Slbp, Brwd1, Ilkap, 2700028P07Rik, 1500012C14Rik, Myef2, Clk1, Hnrnpll, Papolb, AA407033, AI255212, Rbfox2

Diagram labels: Note: New participating members shown at each step; right click on blue text for detailed information; (1); mRNA Capping; (2); Processing of Intron-Containing Pre-mRNA; (3); mRNA 3’-end processing; (2c); mRNA splicing (major pathway); CF I; CPSF; Poly(A)-binding protein II; CstF; Formation of the Spliceosomal E complex; CF II; Poly(A) polymerase alpha; (2a); Internal methylation of mRNA; U1 snRNP; U2AF; RNA helicase A; Cap Binding; Serine/Argenine Rich Proteins(SR); Additional Factors; mRNA polyadenylation; Cleavage of mRNA at the 3’-end; Methylation of mRNA; snRNP Sm core complex; Cleavage at the 3’-Splice-Site and Exon Ligation; mRNA capping; Poly(A)pb II; Poly(A) pol; (2b); Formation of pre-mRNPs; degraded; heterogeneous nuclear ribonucleoproteins; exon 1; exon 2; AAAAAAA; Spt5; Formation of the Spliceosomal A complex; YYYY; U2 snRNP; SR-proteins; U2 snRNPs; splicing factor SF3B; Rnmt (methyltransferase); CFI; ATP; iPo; splicing factor SF3A; RNA helicase; Polr2a; SF3b14b; Primary RNA transcript; Accessory Proteins; SR protein kinases; splicesome associated helicases; RNAi pathway; Formation of the Spliceosomal B complex; hnRNPs; U4:U5:U6 tri-snRNP complex; Lariat Formation and 5’-Splice Site Cleavage; Misc.; U4 snRNP; U6 snRNP; U5 snRNP; pre-mRNA; mRNA splice site selection; SR protein phosphatases; Formation of the active Spliceosomal C complex; hnRNP regulators; Additional SR proteins; U4/U6; Putative Alternative Splicing; SR-binding sites; SR-phosphatases; intron; Regulators; Formation of the Spliceosomal C complex; Regulation of; SR-repressor proteins; Alternative Splicing; RNA-binding region RNP-1 (RNA recognition motif); Gene Ontology: RNA Binding
Notes on components:
- Rbm19: Derived from InterPro
- Zfml (Zfp638): Derived from InterPro
- 3100004P22Rik (Rbm42): Derived from InterPro
- U2af1-rs2 (Zrsr2): Derived from InterPro
- AI503051: Derived from InterPro
- D330023I21Rik (Rbm41): Derived from InterPro
- Rnu1b6: Derived from InterPro
- 2210008M09Rik (Esrp1): Derived from InterPro
- Cpeb4: Derived from InterPro
- 0610009D07Rik (Sf3b6): Derived from InterPro
- Htf9c (Trmt2a): Derived from InterPro
- 6330548G22Rik (Snrnp35): Derived from InterPro
- 2610024A01Rik (Tmem163): Derived from InterPro
- Cpeb1: Derived from InterPro
- Rnu2 (Rnu2-10): GenBank sequence: K00027
- MGI:1351465 (G3bp1): Derived from InterPro
- AI256354: Derived from InterPro
- Rbm4: Derived from InterPro
- Afg3l2: Derived from InterPro
- Rnps1: PMID: 14729963
- 1700095D18Rik: Derived from InterPro
- Hnrpdl (Hnrnpdl): Derived from InterPro
- 1700012H05Rik (Rbmxl2): Derived from InterPro
- AI255215: Derived from InterPro
- 1200009B18Rik (Ergic2): Derived from InterPro
- 4921506I22Rik (Rbm4b): Derived from InterPro
- 4932422E22Rik (Ankar): Derived from InterPro
- 4930554P13Rik: Derived from InterPro
- Pabpc5: Derived from InterPro
- Eif3s4 (Eif3g): Derived from InterPro
- AW553050: Derived from InterPro
- Ewsr1: Derived from InterPro
- MGI:2387367 (Rbm45): Derived from InterPro
- BB131279 (Rbm41): Derived from InterPro
- Sbno1: Derived from InterPro
- Sf4 (Sugp1): inferred from: SURP 2, G patch protein, UniProt:O60378
- B930007L02Rik (Dcaf1): Derived from InterPro
- MGI:1926224 (Rbfox1): Derived from InterPro
- Bclaf1: Derived from InterPro
- Ppie: Derived from InterPro
- AI256346: Derived from InterPro
- Tiaf1: Derived from InterPro
- C85084: Derived from InterPro
- Pskh1: PMID: 12466556
- Lrrn6a (Lingo1): Derived from InterPro
- Sfrs9 (Srsf9): PMID: 12738786, PMID: 12024014 (associated with hnRNP A1 splicing)
- Rbmy1a1: Derived from InterPro
- 4932422M17Rik: Derived from InterPro
- AW049977: Derived from InterPro
- Dazl: Derived from InterPro
- AI255230: Derived from InterPro
- 1700003D06Rik: Derived from InterPro
- AI043106 (Tmem106a): Derived from InterPro
- Igf2bp1: Derived from InterPro
- Rnu12: Derived from InterPro
- Spen: Derived from InterPro
- Mki67ip (Nifk): Derived from InterPro
- U4 snRNA: GenBank sequence: M10328, M18004
- Rnu1b1: Derived from InterPro
- Rnpc1 (Rbm38): Derived from InterPro
- 3110061K15Rik: Derived from InterPro
- Matr3-ps1: Derived from InterPro
- Rbm11: Derived from InterPro
- 1110037F02Rik (Virma): Derived from InterPro
- Pabpc1: Derived from InterPro
- Elavl1: Derived from InterPro
- G3bp2-pending: Derived from InterPro
- 2610209F03Rik: Derived from InterPro
- Matr3: Derived from InterPro
- 0610009J05Rik: Derived from InterPro
- Refbp2 (Alyref2): Derived from InterPro
- D12Mgi43 (Ptbp1): Derived from InterPro
- U2af1-rs1 (Zrsr2-ps1): Derived from InterPro
- B230333C21Rik (Akap17b): Derived from InterPro
- Sart3: Derived from InterPro
- Col4a3: Derived from InterPro
- H2-Bf (Cfb): Derived from InterPro
- Rnu6: GenBank sequence: M10329
- G430095G15Rik: Derived from InterPro
- 4930565A21Rik (Celf5): Derived from InterPro
- Wdr55: Derived from InterPro
- Ppargc1a: Derived from InterPro
- Htatsf1: Derived from InterPro
- Sfrs12 (Srek1): Derived from InterPro
- Taf15: Derived from InterPro
- Sfrs1 (Srsf1): Antagonist splicing factor
- 2010319N22Rik: Derived from InterPro
- Cdk9: Derived from InterPro
- Hnrpa3 (Hnrnpa3): Derived from InterPro
- C430048L16Rik (Rbm12b2): Derived from InterPro
- 2700088M22Rik (Zcrb1): Derived from InterPro
- 2010300K22Rik: Derived from InterPro
- Rnu1a1: GenBank sequence: J00645
- Ppp1r14b: Derived from InterPro
- Rbm12: Derived from InterPro
- 2410112D09Rik: Derived from InterPro
- D9Mgi24 (Pemt): Derived from InterPro
- B230118G17Rik (Fdx2): Derived from InterPro
- Tial1: Derived from InterPro
- D230005D02Rik (Enox1): Derived from InterPro
- Ppil4: Derived from InterPro
- 9530027K23Rik (Esrp2): Derived from InterPro
- 2810442I21Rik (Eldr): Derived from InterPro
- 3830425H19Rik: Derived from InterPro
- 8030431D03Rik: Derived from InterPro
- Csad: Derived from InterPro
- 4930506D01Rik: Derived from InterPro
- 5730557B15Rik (Ankrd33b): Derived from InterPro
- Srpk2: PMID: 12773558
- 2610020N02Rik (Ltv1): Derived from InterPro
- Rbm10: Derived from InterPro
- U5 snRNA: GenBank sequence: AB021173
- Wbscr1 (Eif4h): Derived from InterPro
- Rod1 (Ptbp3): Derived from InterPro
- C330027G06Rik (Larp7-ps): Derived from InterPro
- 1300006N24Rik (Raver1): Derived from InterPro
- Ppargc1b: Derived from InterPro
- Slc6a8: Derived from InterPro
- AI642080 (Hnrnph1): Derived from InterPro
- BC013481 (Rbm47): Derived from InterPro
- Rbm21 (Tut1): Derived from InterPro
- Cirbp: Derived from InterPro
- Rad52b (Rdm1): Derived from InterPro
- C230097K14Rik: Derived from InterPro
- Pabpc4: Derived from InterPro
- 4922503N01Rik (Ttc39a): Derived from InterPro
- Elavl4: Derived from InterPro
- AI255840: Derived from InterPro
- AU045931: Derived from InterPro
- Raly: Derived from InterPro
- Eif4g2: Derived from InterPro
- 5330419I02Rik: Derived from InterPro
- MGI:2661424 (Srsf12): PMID: 11684676
- D15Ertd119e: Derived from InterPro
- Synj2: Derived from InterPro
- Msi2h: Derived from InterPro
- AL022933: Derived from InterPro
- Nol8: Derived from InterPro
- Eif3s9 (Eif3b): Derived from InterPro
- Rbm13 (Mak16): Derived from InterPro
- Ssb: Derived from InterPro
- Hnrpa0 (Hnrnpa0): Derived from InterPro
- AI255219: Derived from InterPro
- Traf6: Derived from InterPro
- D8Ertd233e (Rbm34): Derived from InterPro
- D5Ertd700e: Derived from InterPro
- Cova1 (Enox2): Derived from InterPro
- 3200001K10Rik (Rbm33): Derived from InterPro
- Rbms3: Derived from InterPro
- AI255207: Derived from InterPro
- 2810036M01Rik: Derived from InterPro
- Rnpep: Derived from InterPro
- 2610015J01Rik: Derived from InterPro
- AI255183: Derived from InterPro
- AA589495: Derived from InterPro
- Igf2bp3: Derived from InterPro
- Rnu11: Derived from InterPro
- AI447568: Derived from InterPro
- AI194270: Derived from InterPro
- Rnu108 (Snora62): Derived from InterPro
- Tnrc4 (Celf3): Derived from InterPro
- Acin1: Derived from InterPro
- 2600016C11Rik: Derived from InterPro
- AI504630: Derived from InterPro
- Grsf1: Derived from InterPro
- Rbm28: Derived from InterPro
- C80672: Derived from InterPro
- AI255750: Derived from InterPro
- C79783: Derived from InterPro
- 5031411E02Rik: Derived from InterPro
- Rbpms: Derived from InterPro
- Tardbp: Derived from InterPro
- 1810036A22Rik: Derived from InterPro
- AI844780: Derived from InterPro
- Elavl3: Derived from InterPro
- AU023006 (U2surp): Derived from InterPro
- Rbm15b: Derived from InterPro
- 5730453I16Rik (Cpsf7): Derived from InterPro
- Sfrs11 (Srsf11): Derived from InterPro
- Rbm6: Derived from InterPro
- 4930562C03Rik (Alkbh8): Derived from InterPro
- Hnrpf (Hnrnpf): Derived from InterPro
- Dnd1: Derived from InterPro
- Rbm8a: Derived from InterPro
- Ggcx: Derived from InterPro
- Rbms2: Derived from InterPro
- Pabpc2: Derived from InterPro
- Rnu1a1: Derived from InterPro
- Uhmk1: Derived from InterPro
- Nsap1l-pending: Derived from InterPro
- Slc25a4: Derived from InterPro
- 0710005M24Rik (Ralyl): Derived from InterPro
- Tnrc6c: Derived from InterPro
- Rbm7: Derived from InterPro
- Rbmx: Derived from InterPro
- Rbm22: Derived from InterPro
- Rbm31y: Derived from InterPro
- 1700025B16Rik (Dnajc17): Derived from InterPro
- Afg3l1: Derived from InterPro
- Cnot4: Derived from InterPro
- 2410104I19Rik (Puf60): Derived from InterPro
- 0610033I05Rik (Rbm43): Derived from InterPro
- Pcolce: Derived from InterPro
- A130095G20Rik: Derived from InterPro
- Elavl2: Derived from InterPro
- Safb2: Derived from InterPro
- Rbed1 (Elmod3): Derived from InterPro
- Adam5: Derived from InterPro
- Srpk1: PMID: 12773558
- AI467299: Derived from InterPro
- 1600023H17Rik: Derived from InterPro
- Pspc1: Derived from InterPro
- 5730555F13Rik (Sltm): Derived from InterPro
- AI314192: Derived from InterPro
- Poldip3: Derived from InterPro
- 2610023M21Rik: Derived from InterPro
- 2600011C06Rik (Rbm25): Derived from InterPro
- 4930422M05Rik: Derived from InterPro
- Ppm1g: PMID: 12773558
- 3000004N20Rik (Rbm12b1): Derived from InterPro
- 2700077B20Rik: Derived from InterPro
- AI462171 (Gm15122): Derived from InterPro
- 1700009P03Rik (Rbm26): Derived from InterPro
- Rbm16 (Scaf8): Derived from InterPro
- Cyp4f18: Derived from InterPro
- Tdrd7: Derived from InterPro
- V1rc17 (Vmn1r26): Derived from InterPro
- D830027H13Rik: Derived from InterPro
- Cstf2t: Derived from InterPro
- SRrp40: FUSI MOUSE PMID: 11684676
- Rbm3: Derived from InterPro
- Boll: Derived from InterPro
- Srp54 (Srp54a): PMID: 14729963
- Syncrip: Derived from InterPro
- 9130414A06Rik: Derived from InterPro
- 2610102M01Rik: Derived from InterPro
- Rbm18: Derived from InterPro
- Dazap1: Derived from InterPro
- 6720478K01Rik: Derived from InterPro
- Tia1: Derived from InterPro
- Rbpms2: Derived from InterPro
- Rbm17: Derived from InterPro
- Rnu2 (Rnu2-10): Derived from InterPro
- Rnpepl1: Derived from InterPro
- AI255847: Derived from InterPro
- 1810035L17Rik (Slirp): Derived from InterPro
- Abcb4: Derived from InterPro
- 1810036E18Rik: Derived from InterPro
- 9430070C08Rik: Derived from InterPro
- 4932702K14Rik (Pabpc6): Derived from InterPro
- AA522010: Derived from InterPro
- 2310046H11Rik: Derived from InterPro
- 2610101N10Rik (U2surp): Derived from InterPro
- AI843301: Derived from InterPro
- Msi1h: Derived from InterPro
- Sfrs10 (Tra2b): Derived from InterPro
- Cpeb3: Derived from InterPro
- Hdp: Derived from InterPro
- AW260507: Derived from InterPro
- Eral1: Derived from InterPro
- 5730557H03Rik: Derived from InterPro
- 2810411C16Rik: Derived from InterPro
- 2410013L13Rik: Derived from InterPro
- Rbm14: Derived from InterPro
- Rnu1b2: Derived from InterPro
- 4632417O19Rik: Derived from InterPro
- Thoc4 (Alyref): Derived from InterPro
- Brunol6 (Celf6): Derived from InterPro
- D12Mgi40 (Eif3b): Derived from InterPro
- 1700047G05Rik: Derived from InterPro
- Matr3-ps2: Derived from InterPro
- 1110034O07Rik (Zfp740): Derived from InterPro
- AW107884: Derived from InterPro
- 2600016F06Rik: Derived from InterPro
- Sfrs12 (Srek1): PMID: 14559993. SRrp86 is a unique member of the SR protein superfamily containing one RNA recognition motif and two serine-arginine (SR)-rich domains separated by an unusual glutamic acid-lysine (EK)-rich region. Previously, we showed that SRrp86 could regulate alternative splicing by both positively and negatively modulating the activity of other SR proteins and that the unique EK domain could inhibit both constitutive and alternative splicing. These functions were most consistent with the model in which SRrp86 functions by interacting with and thereby modulating the activity of target proteins. To identify the specific proteins that interact with SRrp86, we used a yeast two-hybrid library screen and immunoprecipitation coupled to mass spectrometry. We show that SRrp86 interacts with all of the core SR proteins, as well as a subset of other splicing regulatory proteins, including SAF-B, hnRNP G, YB-1, and p72. In contrast to previous results that showed activation of SRp20 by SRrp86, we now show that SAF-B, hnRNP G, and 9G8 all antagonize the activity of SRrp86. Overall, we conclude that not only does SRrp86 regulate SR protein activity but that it is, in turn, regulated by other splicing factors to control alternative splice site selection.
- Ncl (Nucleolin): Derived from InterPro
- Rdbp (Nelfe): Derived from InterPro
- Rbms1: Derived from InterPro
- Rbmx2: Derived from InterPro
- Tlr5: Derived from InterPro
- 2810441O16Rik (Rnpc3): Derived from InterPro
- Rbmxrt (Rbmxl1): Derived from InterPro
- Wdr9 (Brwd1): Derived from InterPro
- Ilkap: Derived from InterPro
- 2700028P07Rik: Derived from InterPro
- 1500012C14Rik: Derived from InterPro
- Myef2: Derived from InterPro
- Hnrpll (Hnrnpll): Derived from InterPro
- AA407033: Derived from InterPro
- AI255212: Derived from InterPro
- Rbm9 (Rbfox2): Derived from InterPro